Candidate Homo sapiens genes, from OCR of the figure and alias matching: NOTCH3, NOTCH2, NOTCH1, FLT4, NOTCH4

Caption: In blood endothelial cells, the Notch/CSL signaling pathway regulates cell fate decisions by regulating gene expression. The downstream mediators of Notch function in endothelial cells are becoming known. Hey1 and Hey2 figure prominently in models of Notch function and are directly regulated by Notch/CSL. However, other intriguing targets of the Notch signaling pathway consist of genes that encode members of the VEGF receptor family. Notch induces VEGFR-3 directly, that is, it functions by binding and trans-activating the VEGFR-3 promoter. Notch also suppresses the expression of VEGFR-2 and upregulates ephrinB2 via its induction of Hey2. This complex relationship is schematized in . How important is VEGF receptor expression for Notch function in endothelial cell fate determination steps? This question is currently being addressed experimentally and we consider evidence for such regulation in the lymphatic vasculature.
Paper: Arterial Regulators Taken Up by Lymphatics. Carrie J. Shawber, et al. Lymphat Res Biol. 2008 Dec;6(3-4):139-143. PMC2940254, FIG. 1
Pathway figure: In blood endothelial cells, the Notch/CSL signaling pathway regulates cell fate decisions by regulating gene expression
